Reaction: NAD(P) + fusicocca-1,10(14)-diene-8beta,16-diol = 8beta-hydroxyfusicocca-1,10(14)-diene-16-al + NAD(P)H
Not balanced or not checked.

The same reaction in each source database:
- MetaCyc: fusicocca-1,10(14)-diene-8beta,16-diol + NAD(P)+ <= 8beta-hydroxyfusicocca-1,10(14)-diene-16-al + NAD(P)H + H+
- ModelSEED: H+ + NADH-P-OR-NOP + 8beta-hydroxyfusicocca-1,10(14)-diene-16-al = NAD-P-OR-NOP + fusicocca-1,10(14)-diene-8beta,16-diol

Names: 8beta-hydroxyfusicocca-1,10(14)-dien-16-al reductase
EC numbers: 1.1.1
Source identifiers: MetaCyc RXN-15601, ModelSEED rxn43308
MetaNetX MNXR119483
